BASP1
Organism: Homo sapiens
Identifier: P80723
Protein name: Brain acid soluble protein 1

Regulation collected from pathway and interaction resources:
1. MYC (Myc proto-oncogene protein) inhibits BASP1 [SPIKE; PMID 17093053]
2. RIPK3 (Receptor-interacting serine/threonine-protein kinase 3) acts on BASP1 [PhosphoPoint, SPIKE; PMID 14743216]
3. AR (Androgen receptor) regulates transcription of BASP1 [HTRIdb; PMID 20610535]
4. E2F4 (Transcription factor E2F4) regulates transcription of BASP1 [HTRIdb; PMID 17531812]
5. hsa-miR-21 targets the mRNA of BASP1 [miR2Disease, miRTarBase; PMID 19253296]

Intercellular roles and location: intracellular, plasma membrane